Feedbacks from the metabolic network to the genetic network reveal regulatory modules in E. coli and B. subtilis
Feedbacks from the metabolic network to the genetic network reveal regulatory modules in E. coli and B. subtilis. Santhust Kumar, et al. PLoS One. 2018;13(10):e0203311. PMC6171850, F11

A gist of modules of size ≥ 5 of various types is shown through examples in the figure. The three columns show the module, the active subgraph (yellow nodes) of the module under the indicated carbon food source, and its proximal circuit diagram. The food source defines a minimal growth medium (environmental condition, EC). By ‘active subgraph’ we mean the SCC formed when only the reactions essential in that condition are taken into account and the non-essential reactions in that condition are excluded. (A) The Ribose module showing an example of a multigene enzyme, a trivial extension of a 4-node consumer motif. (B) The Idonate-Gluconate module showing an example of sequentially nested consumer motifs—a structure that effectively metabolizes multiple food sources located on a single pathway in the metabolic network. (C) The Citrulline-Ornithine-Arginine module showing an example of a module whose different subgrahs are active under different conditions. (D) The Cysteine module, a new multinode architecture. Nomenclature of nodes is as in .

Possible Homo sapiens genes, matched automatically to the figure's text: BLOC1S4, RBKS, IDNK, ESCO2
